SLCO1B3 inhibitor
KEGG drug group DG02907

Class:
* Transporter inhibitor

Members:
* D02554  Rifaximin (JAN/USAN/INN)  <JP/US>
* Rifampicin
* D00211  Rifampin (USP); Rifampicin (JP19/INN)  <JP/US>
* D08479  Rifampicin sodium
* Ensitrelvir
* D12619  Ensitrelvir (USAN/INN)
* D12353  Ensitrelvir fumarate (USAN); Ensitrelvir fumaric acid (JAN)  <JP>
* D10093  Asunaprevir (JAN/USAN)
* D10582  Dasabuvir, ombitasvir, paritaprevir and ritonavir
* D10745  Ombitasvir, paritaprevir and ritonavir
* D10827  Sofosbuvir and velpatasvir  <JP/US>
* D11014  Glecaprevir and pibrentasvir  <JP/US>
* D10882  Daclatasvir, asunaprevir and beclabuvir
* D10832  Darunavir and cobicistat  <JP/US>
* D10753  Atazanavir and cobicistat  <US>
* D11382  Darunavir, cobicistat, emtricitabine and tenofovir alafenamide  <JP/US>
* D10801  Letermovir (JAN/USAN/INN)  <JP/US>
* Temsavir
* D10734  Temsavir (USAN/INN)
* D10707  Fostemsavir (USAN)
* D10708  Fostemsavir tromethamine (USAN)  <US>
